Lecithin retinol acyltransferase (gene LRAT, UniProt Q9BGL2, BMDBP00714)

Organism: Bos taurus
Type: enzyme
EC: 2.3.1.135
General function: Involved in phosphatidylcholine-retinol O-acyltransfera
Specific function: Transfers the acyl group from the sn-1 position of phosphatidylcholine to all-trans retinol, producing all-trans retinyl esters. Retinyl esters are storage forms of vitamin A. LRAT plays a critical role in vision (By similarity). It provides the all-trans retinyl ester substrates for the isomerohydrolase which processes the esters into 11-cis-retinol in the retinal pigment epithelium; due to a membrane-associated alcohol dehydrogenase, 11 cis-retinol is oxidized and converted into 11-cis-retinaldehyde which is the chromophore for rhodopsin and the cone photopigments.

Pathways
Cofactor metabolism; Retinol Metabolism (SMP0087260)

Associated metabolites
Vitamin A